Cbll1: innate immunity interactions
Curated in InnateDB. Organism: Mus musculus.

- Cbll1 physically interacts with Cdh1 (physical interaction; Cdh1 dna). two hybrid, PMID 11836526; anti tag coimmunoprecipitation, kidney cell line, PMID 11836526; unspecified method, PMID 11836526